Compound: Enicoflavine
KEGG compound C09946
Also called: 3-(Aminomethylene)-alpha-ethenyltetrahydro-4-hydroxy-2-oxo-2H-pyran-4-acetaldehyde

[Properties]
* Formula: C10H13NO4
* Exact mass: 211.0845
* Mol weight: 211.21

[Cross-references]
* CAS: 56050-08-9
* PubChem: 12132
* KNApSAcK: C00001972
* NIKKAJI: J11.108B
